MNXR159879: Short O-antigen polysaccharide consisting of 15 repeat units group O:28ab to lipopolysaccharide ligase

Reaction: Periplasmic lipopolysaccharide group O:28ab with a short O antigen polysaccharide (MNXM1092100) + undecaprenyl diphosphate (MNXM1364680) = Periplasmic O antigen group O:28ab polysaccharide with a short chain length (15 repeat units) (MNXM1092308) + Core oligosaccharide lipid A (MNXM47647)
Not balanced or not checked.

The same reaction in each source database:
- BiGG OA28abLST (Short O-antigen polysaccharide consisting of 15 repeat units group O:28ab to lipopolysaccharide ligase): H+ + Undecaprenyl diphosphate + Periplasmic lipopolysaccharide group O:28ab with a short O antigen polysaccharide = Core oligosaccharide lipid A + Periplasmic O antigen group O:28ab polysaccharide with a short chain length (15 repeat units)
